Magnesium Sulfate
Gerbillinae, Comparative Toxicogenomics Database, MeSH D008278

Magnesium Sulfate results in increased expression of protein:
- SLC2A3 (PMID 20517896)
